SBML model, repository sybila/bn-ck-analysis: Human Gonadal Sex Determination

Publication: PMID 26573569

BACKGROUND: Gonadal sex determination (GSD) in humans is a complex biological process that takes place in early stages of embryonic development when the bipotential gonadal primordium (BGP) differentiates towards testes or ovaries. This decision is directed by one of two distinct pathways embedded in a GSD network activated in a population of coelomic epithelial cells, the Sertoli progenitor cells (SPC) and the granulosa progenitor cells (GPC). In males, the pathway is activated when the Sex-Determining Region Y (SRY) gene starts to be expressed, whereas in females the WNT4/ β-catenin pathway promotes the differentiation of the GPCs towards ovaries. The interactions and dynamics of the elements that constitute the GSD network are poorly understood, thus our group is interested in inferring the general architecture of this network as well as modeling the dynamic behavior of a set of genes associated to this process under wild-type and mutant conditions. METHODS: We reconstructed the regulatory network of GSD with a set of genes directly associated with the process of differentiation from SPC and GPC towards Sertoli and granulosa cells, respectively. These genes are experimentally well-characterized and the effects of their deficiency have been clinically reported. We modeled this GSD network as a synchronous Boolean network model (BNM) and characterized its attractors under wild-type and mutant conditions. RESULTS: Three attractors with a clear biological meaning were found; one of them corresponding to the currently known gene expression pattern of Sertoli cells, the second correlating to the granulosa cells and, the third resembling a disgenetic gonad. CONCLUSIONS: The BNM of GSD that we present summarizes the experimental data on the pathways for Sertoli and granulosa establishment and sheds light on the overall behavior of a population of cells that differentiate within the developing gonad. With this model we propose a set of regulatory interactions needed to activate either the SRY or the WNT4/ β-catenin pathway as well as their downstream targets, which are critical for further sex differentiation. In addition, we observed a pattern of altered regulatory interactions and their dynamics that lead to some disorders of sex development (DSD).

Compartments: cytosol

Species
- NR5A1: symbol S_1; initial 0; levels 0-1. Steroidogenic factor 1 Gene: NR5A1 UniProt ID: Q13285 Gene ID: 2516
- DMRT1: symbol S_2; initial 0; levels 0-1. Doublesex- and mab-3-related transcription factor 1 Gene: DMRT1 UniProt ID: Q9Y5R6 Gene ID: 1761
- FOXL2: symbol S_3; initial 0; levels 0-1. Forkhead box protein L2 Gene: FOXL2 UniProt ID: P58012 Gene ID: 668
- WT1pKTS: symbol S_4; initial 0; levels 0-1. Wilms tumor protein +KTS isoform Gene: WT1 UniProt ID: P19544 Gene ID: 7490
- CTNNB1: symbol S_5; initial 0; levels 0-1. Catenin beta-1 Gene: CTNNB1 UniProt ID: P35222 Gene ID: 1499
- WNT4: symbol S_6; initial 0; levels 0-1. Protein Wnt-4 Gene: WNT4 UniProt ID: P56705 Gene ID: 54361
- CBX2: symbol S_7; initial 0; levels 0-1. Chromobox protein homolog 2 Gene: CBX2 UniProt ID: Q14781 Gene ID: 84733
- SRY: symbol S_8; initial 0; levels 0-1. Sex-determining Region Y gene Gene: SRY UniProt ID: Q05066 Gene ID: 6736
- FGF9: symbol S_9; initial 0; levels 0-1. Fibroblast growth factor 9 Gene: FGF9 UniProt ID: P31371 Gene ID: 2254
- RSPO1: symbol S_10; initial 0; levels 0-1. R-spondin-1 Gene: RSPO1 UniProt ID: Q2MKA7 Gene ID: 284654
- DKK1: symbol S_11; initial 0; levels 0-1. Dickkopf-related protein 1 Gene: DKK1 UniProt ID: O94907 Gene ID: 22943
- UGR: symbol S_12; initial 0; levels 0-1. urogenital ridge This node encompasses the following genes: LHX1, LHX9, EMX2, PAX2 and, PAX8
- DHH: symbol S_13; initial 0; levels 0-1. Desert hedgehog protein Gene: DHH UniProt ID: O43323 Gene ID: 50846
- AMH: symbol S_14; initial 0; levels 0-1. Muellerian-inhibiting factor Gene: AMH UniProt ID: P03971 Gene ID: 268
- PGD2: symbol S_15; initial 0; levels 0-1. Prostaglandin D₂
- GATA4: symbol S_16; initial 0; levels 0-1. Transcription factor GATA-4 Gene: GATA4 UniProt ID: P43694 Gene ID: 2626
- SOX9: symbol S_17; initial 0; levels 0-1. Transcription factor SOX-9 Gene: SOX9 UniProt ID: P48436 Gene ID: 6662
- WT1mKTS: symbol S_18; initial 0; levels 0-1. Wilms tumor protein -KTS isoform Gene: WT1 UniProt ID: P19544 Gene ID: 7490
- NR0B1: symbol S_19; initial 0; levels 0-1. Nuclear receptor subfamily 0 group B member 1 Gene: NR0B1 UniProt ID: P51843 Gene ID: 190

Logical rules
- NR5A1: level 1 if S_18 = 1 and not (S_19 = 1 and S_6 = 1) or S_16 = 1 and not (S_19 = 1 and S_6 = 1) or S_7 = 1 and not (S_19 = 1 and S_6 = 1) or S_12 = 1 and not (S_19 = 1 and S_6 = 1); otherwise 0
   inputs: GATA4 (activates), UGR (activates), NR0B1 (inhibits), WNT4 (activates), CBX2 (activates), WT1mKTS (activates)
   CBX2 activates NR5A1. NR0B1 with WNT4 inhibits NR5A1. WT1mKTS activates NR5A1. UGR activates NR5A1. GATA4 activates NR5A1.
- DMRT1: level 1 if S_17 = 1 and not (S_3 = 1) or S_8 = 1 and not (S_3 = 1); otherwise 0
   inputs: SOX9 (activates), SRY (activates), FOXL2 (inhibits)
   SOX9 and SRY are activators for DMRT1. FOXL2 inhibits DMRT1.
- FOXL2: level 1 if S_6 = 1 and S_5 = 1 and not (S_2 = 1 or S_17 = 1); otherwise 0
   inputs: DMRT1 (inhibits), SOX9 (inhibits), CTNNB1 (activates), WNT4 (activates)
   SOX9 inhibits FOXL2. DMRT1 inhibits FOXL2. WNT4 with CTNNB1 activates FOXL2.
- WT1pKTS: level 1 if S_16 = 1 and not (S_6 = 1 and S_5 = 1) or S_12 = 1 and not (S_6 = 1 and S_5 = 1); otherwise 0
   inputs: GATA4 (activates), UGR (activates), CTNNB1 (activates), WNT4 (inhibits)
   WNT4 with CTNNB1 inhibits WT1pKTS. UGR activates WT1pKTS. GATA4 activates WT1pKTS.
- CTNNB1: level 1 if S_10 = 1 and not (S_17 = 1 and S_14 = 1 or S_8 = 1) or S_6 = 1 and not (S_17 = 1 and S_14 = 1 or S_8 = 1); otherwise 0
   inputs: RSPO1 (activates), SOX9 (inhibits), SRY (inhibits), AMH (activates), WNT4 (activates)
   SOX9 with AMH inhibits CTNNB1. RSPO1 and WNT4 activate CTNNB1. AMH is a predicted activator for CTNNB1. SRY inhibits CTNNB1.
- WNT4: level 1 if S_10 = 1 and not (S_9 = 1 or S_11 = 1) or S_5 = 1 and not (S_9 = 1 or S_11 = 1) or S_19 = 1 and not (S_9 = 1 or S_11 = 1) or S_16 = 1 and not (S_9 = 1 or S_11 = 1); otherwise 0
   inputs: RSPO1 (activates), GATA4 (activates), DKK1 (inhibits), FGF9 (inhibits), CTNNB1 (activates), NR0B1 (activates)
   GATA4 activates WNT4. NR0B1 activates WNT4. RSPO1 activates WNT4. FGF9 inhibits WNT4. DKK1 inhibits WNT4. CTNNB1 activates WNT4.
- CBX2: level 1 if S_12 = 1 and not (S_19 = 1 and S_5 = 1 and S_6 = 1); otherwise 0
   inputs: UGR (activates), CTNNB1 (activates), NR0B1 (inhibits), WNT4 (activates)
   NR0B1 with CTNNB1 and WNT4 inhibits CBX2. UGR activatesCBX2.
- SRY: level 1 if S_16 = 1 and S_1 = 1 and S_7 = 1 and S_4 = 1 and not (S_5 = 1) or S_17 = 1 and not (S_5 = 1) or S_8 = 1 and not (S_5 = 1) or S_7 = 1 and S_1 = 1 and S_18 = 1 and not (S_5 = 1); otherwise 0
   inputs: GATA4 (activates), SOX9 (activates), SRY (activates), CTNNB1 (inhibits), NR5A1 (activates), CBX2 (activates), WT1pKTS (activates), WT1mKTS (activates)
   SRY activates SRY. CBX2 wtih NR5A1 and WT1mKTS activates SRY. SOX9 activates SRY. GATA4 with CBX2, NRA1, and WT1pKTS activates SRY. CTNNB1 inhibits SRY.
- FGF9: level 1 if S_17 = 1 and not (S_6 = 1); otherwise 0
   inputs: SOX9 (activates), WNT4 (inhibits)
   SOX9 activates FGF9. WNT4 inhibits FGF9.
- RSPO1: level 1 if S_5 = 1 and not (S_11 = 1) or S_6 = 1 and not (S_11 = 1); otherwise 0
   inputs: DKK1 (inhibits), CTNNB1 (activates), WNT4 (activates)
   DKK1 inhibits RSPO1. CTNNB1 and WNT4 activate RSPO1.
- DKK1: level 1 if S_8 = 1 or S_17 = 1; otherwise 0
   inputs: SOX9 (activates), SRY (activates)
   SOX9 and SRY are predicted activators for DKK1.
- UGR: level 1 if S_12 = 1 and not (S_6 = 1 or S_1 = 1); otherwise 0
   inputs: UGR (activates), WNT4 (inhibits), NR5A1 (inhibits)
   UGR activates UGR. NR5A1 and WNT4 inhibit UGR.
- DHH: level 1 if S_17 = 1; otherwise 0
   inputs: SOX9 (activates)
   SOX9 activates DHH.
- AMH: level 1 if S_17 = 1 and (S_16 = 1 and S_1 = 1 or S_16 = 1 and S_1 = 1 and S_18 = 1) and not (S_19 = 1 and S_5 = 1); otherwise 0
   inputs: GATA4 (activates), SOX9 (activates), CTNNB1 (activates), NR0B1 (inhibits), NR5A1 (activates), WT1mKTS (activates)
   SOX9 with GATA4 and NR5A1 or GATA4 and NR5A1 and WT1mKTs activates AMH. NROB1 with CTNNB1 inhibits AMH.
- PGD2: level 1 if S_17 = 1; otherwise 0
   inputs: SOX9 (activates)
   SOX9 activates PGD2.
- GATA4: level 1 if S_8 = 1 or S_12 = 1 or S_6 = 1 or S_1 = 1; otherwise 0
   inputs: UGR (activates), SRY (activates), WNT4 (activates), NR5A1 (activates)
   WNT4 activates GATA. UGR activates GATA4. SRY activates GATA4. NR5A1 activates GATA4.
- SOX9: level 1 if S_7 = 1 and S_8 = 1 and not (S_6 = 1 or S_3 = 1 or S_5 = 1) or S_9 = 1 and S_17 = 1 and not (S_6 = 1 or S_3 = 1 or S_5 = 1) or S_15 = 1 and not (S_6 = 1 or S_3 = 1 or S_5 = 1) or S_8 = 1 and not (S_6 = 1 or S_3 = 1 or S_5 = 1) or S_16 = 1 and S_8 = 1 and S_1 = 1 and not (S_6 = 1 or S_3 = 1 or S_5 = 1); otherwise 0
   inputs: GATA4 (activates), FGF9 (activates), SOX9 (activates), SRY (activates), CTNNB1 (inhibits), FOXL2 (inhibits), WNT4 (inhibits), NR5A1 (activates), CBX2 (activates), PGD2 (activates)
   CBX2 with SRY activates SOX9. FGF9 with SOX9 activates SOX9. CTNNB1, FOXL2, and WNT4 inhibit SOX9. GATA4 with NR5A1 and SRY activates SOX9. PGD2 activates SOX9.
- WT1mKTS: level 1 if S_16 = 1 or S_12 = 1; otherwise 0
   inputs: GATA4 (activates), UGR (activates)
   GATA4 activates WT1mKTS. UGR activates WT1mKTS.
- NR0B1: level 1 if S_18 = 1 and not (S_1 = 1 and S_17 = 1) or S_6 = 1 and S_5 = 1 and not (S_1 = 1 and S_17 = 1); otherwise 0
   inputs: SOX9 (activates), CTNNB1 (activates), NR5A1 (inhibits), WNT4 (activates), WT1mKTS (activates)
   NR5A1 with SOX9 inhibits NR0B1. WT1mKTS activates NR0B1. WNT4 with CTNNB1 activates NR0B1.